# Ganglioside GQ1

SwissLipids class SLM:000489938.
Abbreviation: GQ1
Parent class: Ganglioside
SMILES: O[C@H](*)[C@H](CO[*])NC(*)=O
ChEBI: CHEBI:88059
Lipid structures in the class: 130